Organism: Mus musculus

Receptors in cell-cell communication lists:
- Aqp1 (Aquaporin-1): listed by OmniPath ligrecextra; PMID 16713569, 16189514
- Catsper1 (Cation channel sperm-associated protein 1): listed by OmniPath ligrecextra; PMID 16713569, 16189514, 25416956, 32296183
- Cldn2 (Claudin-2): listed by OmniPath ligrecextra; PMID 16713569, 16189514
- Cntfr (Ciliary neurotrophic factor receptor subunit alpha): listed by OmniPath ligrecextra; PMID 16713569, 16189514
- Dlk2 (Protein delta homolog 2): listed by OmniPath ligrecextra; PMID 16713569, 16189514
- Lingo1 (Leucine-rich repeat and immunoglobulin-like domain-containing nogo receptor-interacting protein 1): listed by OmniPath ligrecextra; PMID 16713569, 16189514
- Pdgfrb (Platelet-derived growth factor receptor beta): listed by OmniPath ligrecextra; PMID 16713569, 16189514
- Plscr4 (Phospholipid scramblase 4): listed by OmniPath ligrecextra; PMID 16713569, 16189514

Ligand: Q9D732